Regulon: HisR regulon
Species: Clostridium scindens ATCC 35704
Database: RegPrecise 3
Biological process: Histidine biosynthesis
Effector: Histidine
Regulator family: TrpR
Regulator locus tag: CLOSCI_02856
Regulog: HisR - Clostridia-3
Regulator type: Transcription factor
Regulation mode: repressor
Size: 9 genes in 3 operons
Method: comparative genomics reconstruction; positions are relative to the first gene's start codon

Regulated operons:
- hisX-hisY-hisZ. Site: CAATTTAGCGTGGTAAAGTA at -91 (score 5.6). Genes: hisX (CLOSCI_00784): Histidine ABC transporter, histidine-binding protein (TC 3.A.1); hisY (CLOSCI_00783): Histidine ABC transporter, permease protein; hisZ (CLOSCI_00782): Histidine ABC transporter, ATP-binding protein.
- hisZ-hisG-hisD-hisB-hisIE. Site: CATGGTAGCACACTAAAGTG at -47 (score 5.1). Genes: hisZ (CLOSCI_00467): ATP phosphoribosyltransferase regulatory subunit (EC 2.4.2.17); hisG (CLOSCI_00468): ATP phosphoribosyltransferase catalytic subunit (EC 2.4.2.17); hisD (CLOSCI_00469): Histidinol dehydrogenase (EC 1.1.1.23); hisB (CLOSCI_00470): Imidazoleglycerol-phosphate dehydratase (EC 4.2.1.19); hisIE (CLOSCI_00471): Phosphoribosyl-AMP cyclohydrolase (EC 3.5.4.19) / Phosphoribosyl-ATP pyrophosphatase (EC 3.6.1.31).
- hisR. Site: AAATTTAGTGTGTTAAAATG at -57 (score 5.4). Genes: hisR (CLOSCI_02856): Predicted histidine repressor, TrpR family.
